Finasteride
Cricetinae, Comparative Toxicogenomics Database, MeSH D018120

Finasteride results in decreased activity of protein:
- SRD5A2 (PMID 18644453)
